Orphenadrine (INN)
KEGG drug D08305
Also called: Mialgin (TN)

## Properties
Formula: C18H23NO
Exact mass: 269.1780
Mol weight: 269.38

## Efficacy
Skeletal muscle relaxant, Muscarinic acetylcholine receptor antagonist, H1 receptor antagonist

## Pathways of the targets
Calcium signaling pathway (hsa04020)
Neuroactive ligand-receptor interaction (hsa04080)
Glutamatergic synapse (hsa04724)

## Class
Neuropsychiatric agent
DG01491  Muscarinic cholinergic receptor antagonist
DG01745  Anticholinergic antiparkinson agent
Musculo-skeletal system agent
DG02029  Muscle relaxant
DG01974  Centrally acting muscle relaxant

## Classification
Drug groups > Neuropsychiatric agent > DG01491  Muscarinic cholinergic receptor antagonist > DG01745  Anticholinergic antiparkinson agent > DG01252  Orphenadrine
Drug groups > Musculo-skeletal system agent > DG02029  Muscle relaxant > DG01974  Centrally acting muscle relaxant > DG01252  Orphenadrine
Target-based classification of drugs > G Protein-coupled receptors > Rhodopsin family > Histamine > HRH1
Target-based classification of drugs > Ion channels > Ligand-gated ion channels > Glutamate (ionotropic), NMDA > GRIN (NMDAR)

## Comment
Same as: C07935
Chemical structure group: DG01252
Product (DG01252): D00774<US>

## Cross-references
CAS: 83-98-7
PubChem: 96024992
ChEBI: 7789
LigandBox: D08305
NIKKAJI: J4.888G
